7,8-Dihydro-7,8-dihydroxybenzo(a)pyrene 9,10-oxide
Mus musculus, Comparative Toxicogenomics Database, MeSH D015123

7,8-Dihydro-7,8-dihydroxybenzo(a)pyrene 9,10-oxide results in increased expression of mRNA:
- Adamts13, Alox12, Alox15, Alox5, Aloxe3, Aqp3, Arrdc3, Atf3, Cbs, Cdkn1a, Cirbp, Cpeb1, Ddit4, Dpep1, Duox1, Epas1, Fbxw7, Gabpb1, Gch1, Gdf15, Gls2, Gstz1, Hddc3, Hic1, Hmox1, Ifna13, Jun, Lpin1, Map1lc3a, Marchf5, Mdm2, Mdm4, Ms4a15, Neat1, Ngb, Nr1d1, Parp10, Parp11, Pdk4, Pex6, Phkg2, Pla2g6, Plin4, Pml, Ppp1r13l, Pvt1, Rb1, Rela, Sesn2, Sirt3, Slc2a8, Tmbim4, Tnfaip3, Trim21, Txnip, Ulk1, Usp11, Wipi1 (PMID 39826883)
- Ddit3, Ppp1r15a (PMID 30385349)
- Fos, Trp53 (PMID 19428948)
- Ptgs2 (PMID 21501596)

7,8-Dihydro-7,8-dihydroxybenzo(a)pyrene 9,10-oxide results in decreased expression of mRNA:
- Acsl1, Acsl3, Acsl4, Ahcy, Aqp5, Asns, Atf4, Bnip3, Cd44, Chac1, Ddr2, Dusp1, Etv4, Gpt2, Gpx4, Herpud1, Hspa5, Jdp2, Klf2, Nedd4, Oxsr1, P4hb, Pck2, Pdss2, Piezo1, Prkca, Psat1, Ptgs2, Siah2, Slc1a4, Slc1a5, Slc2a1, Slc7a11, Slc7a5, Srebf2, Tfrc, Tlr4, Trib3, Vegfa, Xbp1 (PMID 39826883)
- Foxo3, Myc, Tert (PMID 37579952)

7,8-Dihydro-7,8-dihydroxybenzo(a)pyrene 9,10-oxide results in increased phosphorylation of protein:
- Akt1, Map2k4, Mapk1, Mapk3, Mapk8 (PMID 21501596)
- Chek1, H2ax (PMID 22331492)
- Eif2s1 (PMID 30385349)

7,8-Dihydro-7,8-dihydroxybenzo(a)pyrene 9,10-oxide results in decreased expression of protein:
- Acsl3, Gpx4, Slc7a11 (PMID 39826883)
- Foxo3, Myc, Sirt1 (PMID 37579952)

7,8-Dihydro-7,8-dihydroxybenzo(a)pyrene 9,10-oxide results in increased expression of protein:
- Bak1, Bbc3, Trp53 (PMID 24837741)
- Ptger2, Ptger4 (PMID 32115946)
- Ptgs2 (PMID 21501596)

7,8-Dihydro-7,8-dihydroxybenzo(a)pyrene 9,10-oxide results in increased secretion of protein:
- Cxcl15, Il6, Mmp9 (PMID 37579952)

7,8-Dihydro-7,8-dihydroxybenzo(a)pyrene 9,10-oxide results in increased activity of protein:
- Casp3 (PMID 24837741)

7,8-Dihydro-7,8-dihydroxybenzo(a)pyrene 9,10-oxide results in increased cleavage of protein:
- Casp3 (PMID 32115946)

7,8-Dihydro-7,8-dihydroxybenzo(a)pyrene 9,10-oxide results in increased acetylation of protein:
- Foxo3 (PMID 37579952)

7,8-Dihydro-7,8-dihydroxybenzo(a)pyrene 9,10-oxide results in increased mutagenesis of gene:
- Hprt1 (PMID 22745795)

Interactions in context:
- ACSL3 protein inhibits the reaction [7,8-Dihydro-7,8-dihydroxybenzo(a)pyrene 9,10-oxide results in decreased expression of GPX4 mRNA] (PMID 39826883)
- ACSL3 protein inhibits the reaction [7,8-Dihydro-7,8-dihydroxybenzo(a)pyrene 9,10-oxide results in decreased expression of GPX4 protein] (PMID 39826883)
- ACSL3 protein inhibits the reaction [7,8-Dihydro-7,8-dihydroxybenzo(a)pyrene 9,10-oxide results in decreased expression of SLC7A11 mRNA] (PMID 39826883)
- ACSL3 protein inhibits the reaction [7,8-Dihydro-7,8-dihydroxybenzo(a)pyrene 9,10-oxide results in decreased expression of SLC7A11 protein] (PMID 39826883)
- ACSL3 protein inhibits the reaction [7,8-Dihydro-7,8-dihydroxybenzo(a)pyrene 9,10-oxide results in increased expression of PTGS2 mRNA] (PMID 39826883)
- AG 1879 inhibits the reaction [7,8-Dihydro-7,8-dihydroxybenzo(a)pyrene 9,10-oxide results in increased phosphorylation of AKT1 protein] (PMID 21501596)
- cyanidin-3-O-beta-glucopyranoside inhibits the reaction [7,8-Dihydro-7,8-dihydroxybenzo(a)pyrene 9,10-oxide results in increased phosphorylation of AKT1 protein] (PMID 21501596)
- 7,8-Dihydro-7,8-dihydroxybenzo(a)pyrene 9,10-oxide promotes the reaction [BAK1 protein binds to BAK1 protein] (PMID 24837741)
- BAK1 protein affects the reaction [7,8-Dihydro-7,8-dihydroxybenzo(a)pyrene 9,10-oxide results in increased activity of CASP3 protein] (PMID 24837741)
- BAK1 protein affects the reaction [BAX protein affects the reaction [7,8-Dihydro-7,8-dihydroxybenzo(a)pyrene 9,10-oxide results in increased activity of CASP3 protein]] (PMID 24837741)
- BAK1 protein affects the susceptibility to 7,8-Dihydro-7,8-dihydroxybenzo(a)pyrene 9,10-oxide (PMID 24837741)
- BAX protein affects the reaction [BAK1 protein affects the reaction [7,8-Dihydro-7,8-dihydroxybenzo(a)pyrene 9,10-oxide results in increased activity of CASP3 protein]] (PMID 24837741)
- 7,8-Dihydro-7,8-dihydroxybenzo(a)pyrene 9,10-oxide promotes the reaction [BAX protein binds to BAX protein] (PMID 24837741)
- 7,8-Dihydro-7,8-dihydroxybenzo(a)pyrene 9,10-oxide results in increased expression of and affects the localization of BAX protein (PMID 24837741)
- BAX protein affects the reaction [7,8-Dihydro-7,8-dihydroxybenzo(a)pyrene 9,10-oxide results in increased activity of CASP3 protein] (PMID 24837741)
- BAX protein affects the susceptibility to 7,8-Dihydro-7,8-dihydroxybenzo(a)pyrene 9,10-oxide (PMID 24837741)
- 6-isopropoxy-9-oxoxanthene-2-carboxylic acid inhibits the reaction [7,8-Dihydro-7,8-dihydroxybenzo(a)pyrene 9,10-oxide results in increased cleavage of CASP3 protein] (PMID 32115946)
- AH 23848 inhibits the reaction [7,8-Dihydro-7,8-dihydroxybenzo(a)pyrene 9,10-oxide results in increased cleavage of CASP3 protein] (PMID 32115946)
- KT 5720 inhibits the reaction [7,8-Dihydro-7,8-dihydroxybenzo(a)pyrene 9,10-oxide results in increased cleavage of CASP3 protein] (PMID 32115946)
- N-(2-(4-bromocinnamylamino)ethyl)-5-isoquinolinesulfonamide inhibits the reaction [7,8-Dihydro-7,8-dihydroxybenzo(a)pyrene 9,10-oxide results in increased cleavage of CASP3 protein] (PMID 32115946)
- N-(2-cyclohexyloxy-4-nitrophenyl)methanesulfonamide inhibits the reaction [7,8-Dihydro-7,8-dihydroxybenzo(a)pyrene 9,10-oxide results in increased cleavage of CASP3 protein] (PMID 32115946)
- POLH protein affects the reaction [7,8-Dihydro-7,8-dihydroxybenzo(a)pyrene 9,10-oxide results in increased phosphorylation of CHEK1 protein] (PMID 22331492)
- POLK protein affects the reaction [7,8-Dihydro-7,8-dihydroxybenzo(a)pyrene 9,10-oxide results in increased phosphorylation of CHEK1 protein] (PMID 22331492)
- REV1 protein affects the reaction [7,8-Dihydro-7,8-dihydroxybenzo(a)pyrene 9,10-oxide results in increased phosphorylation of CHEK1 protein] (PMID 22331492)
- REV3L protein affects the reaction [7,8-Dihydro-7,8-dihydroxybenzo(a)pyrene 9,10-oxide results in increased phosphorylation of CHEK1 protein] (PMID 22331492)
- cycloastragenol inhibits the reaction [7,8-Dihydro-7,8-dihydroxybenzo(a)pyrene 9,10-oxide results in increased secretion of CXCL15 protein] (PMID 37579952)
- MYC protein inhibits the reaction [7,8-Dihydro-7,8-dihydroxybenzo(a)pyrene 9,10-oxide results in increased secretion of CXCL15 protein] (PMID 37579952)
- SIRT1 protein inhibits the reaction [7,8-Dihydro-7,8-dihydroxybenzo(a)pyrene 9,10-oxide results in increased secretion of CXCL15 protein] (PMID 37579952)
- TERT protein inhibits the reaction [7,8-Dihydro-7,8-dihydroxybenzo(a)pyrene 9,10-oxide results in increased secretion of CXCL15 protein] (PMID 37579952)
- EIF2S1 protein mutant form inhibits the reaction [7,8-Dihydro-7,8-dihydroxybenzo(a)pyrene 9,10-oxide results in increased expression of DDIT3 mRNA] (PMID 30385349)
- 7,8-Dihydro-7,8-dihydroxybenzo(a)pyrene 9,10-oxide inhibits the reaction [EGF protein binds to EGFR protein] (PMID 6309801)
- EIF2S1 protein mutant form inhibits the reaction [7,8-Dihydro-7,8-dihydroxybenzo(a)pyrene 9,10-oxide results in increased expression of PPP1R15A mRNA] (PMID 30385349)
- EIF2S1 protein mutant form inhibits the reaction [7,8-Dihydro-7,8-dihydroxybenzo(a)pyrene 9,10-oxide results in increased phosphorylation of EIF2S1 protein] (PMID 30385349)
- FOXO3 protein inhibits the reaction [7,8-Dihydro-7,8-dihydroxybenzo(a)pyrene 9,10-oxide results in decreased expression of TERT protein] (PMID 37579952)
- 7,8-Dihydro-7,8-dihydroxybenzo(a)pyrene 9,10-oxide results in increased phosphorylation of and results in increased activity of FYN protein (PMID 21501596)
- cyanidin-3-O-beta-glucopyranoside inhibits the reaction [7,8-Dihydro-7,8-dihydroxybenzo(a)pyrene 9,10-oxide results in increased activity of FYN protein] (PMID 21501596)
- ferrostatin-1 inhibits the reaction [7,8-Dihydro-7,8-dihydroxybenzo(a)pyrene 9,10-oxide results in decreased expression of GPX4 mRNA] (PMID 39826883)
- ferrostatin-1 inhibits the reaction [7,8-Dihydro-7,8-dihydroxybenzo(a)pyrene 9,10-oxide results in decreased expression of GPX4 protein] (PMID 39826883)
- GSTA1 protein affects the metabolism of and results in decreased susceptibility to 7,8-Dihydro-7,8-dihydroxybenzo(a)pyrene 9,10-oxide (PMID 12557262)
- POLH protein affects the reaction [7,8-Dihydro-7,8-dihydroxybenzo(a)pyrene 9,10-oxide results in increased phosphorylation of H2AX protein] (PMID 22331492)
- REV1 protein affects the reaction [7,8-Dihydro-7,8-dihydroxybenzo(a)pyrene 9,10-oxide results in increased phosphorylation of H2AX protein] (PMID 22331492)
- REV3L protein affects the reaction [7,8-Dihydro-7,8-dihydroxybenzo(a)pyrene 9,10-oxide results in increased phosphorylation of H2AX protein] (PMID 22331492)
- POLH mutant form inhibits the reaction [7,8-Dihydro-7,8-dihydroxybenzo(a)pyrene 9,10-oxide results in increased mutagenesis of HPRT1 gene] (PMID 22745795)
- cycloastragenol inhibits the reaction [7,8-Dihydro-7,8-dihydroxybenzo(a)pyrene 9,10-oxide results in increased secretion of IL6 protein] (PMID 37579952)
- MYC protein inhibits the reaction [7,8-Dihydro-7,8-dihydroxybenzo(a)pyrene 9,10-oxide results in increased secretion of IL6 protein] (PMID 37579952)
- SIRT1 protein inhibits the reaction [7,8-Dihydro-7,8-dihydroxybenzo(a)pyrene 9,10-oxide results in increased secretion of IL6 protein] (PMID 37579952)
- TERT protein inhibits the reaction [7,8-Dihydro-7,8-dihydroxybenzo(a)pyrene 9,10-oxide results in increased secretion of IL6 protein] (PMID 37579952)
- AG 1879 inhibits the reaction [7,8-Dihydro-7,8-dihydroxybenzo(a)pyrene 9,10-oxide results in increased phosphorylation of MAP2K4 protein] (PMID 21501596)
- cyanidin-3-O-beta-glucopyranoside inhibits the reaction [7,8-Dihydro-7,8-dihydroxybenzo(a)pyrene 9,10-oxide results in increased phosphorylation of MAP2K4 protein] (PMID 21501596)
- 7,8-Dihydro-7,8-dihydroxybenzo(a)pyrene 9,10-oxide results in increased phosphorylation of and results in increased activity of MAPK1 protein (PMID 18093576)
- AG 1879 inhibits the reaction [7,8-Dihydro-7,8-dihydroxybenzo(a)pyrene 9,10-oxide results in increased phosphorylation of MAPK1 protein] (PMID 21501596)
- Cadmium Chloride promotes the reaction [7,8-Dihydro-7,8-dihydroxybenzo(a)pyrene 9,10-oxide results in increased phosphorylation of and results in increased activity of MAPK1 protein] (PMID 18093576)
- cyanidin-3-O-beta-glucopyranoside inhibits the reaction [7,8-Dihydro-7,8-dihydroxybenzo(a)pyrene 9,10-oxide results in increased phosphorylation of MAPK1 protein] (PMID 21501596)
- U 0126 inhibits the reaction [Cadmium Chloride promotes the reaction [7,8-Dihydro-7,8-dihydroxybenzo(a)pyrene 9,10-oxide results in increased phosphorylation of and results in increased activity of MAPK1 protein]] (PMID 18093576)
- AG 1879 inhibits the reaction [7,8-Dihydro-7,8-dihydroxybenzo(a)pyrene 9,10-oxide results in increased phosphorylation of MAPK3 protein] (PMID 21501596)
- cyanidin-3-O-beta-glucopyranoside inhibits the reaction [7,8-Dihydro-7,8-dihydroxybenzo(a)pyrene 9,10-oxide results in increased phosphorylation of MAPK3 protein] (PMID 21501596)
- AG 1879 inhibits the reaction [7,8-Dihydro-7,8-dihydroxybenzo(a)pyrene 9,10-oxide results in increased phosphorylation of MAPK8 protein] (PMID 21501596)
- cycloastragenol inhibits the reaction [7,8-Dihydro-7,8-dihydroxybenzo(a)pyrene 9,10-oxide results in increased secretion of MMP9 protein] (PMID 37579952)
- MYC protein inhibits the reaction [7,8-Dihydro-7,8-dihydroxybenzo(a)pyrene 9,10-oxide results in increased secretion of MMP9 protein] (PMID 37579952)
- SIRT1 protein inhibits the reaction [7,8-Dihydro-7,8-dihydroxybenzo(a)pyrene 9,10-oxide results in increased secretion of MMP9 protein] (PMID 37579952)
- TERT protein inhibits the reaction [7,8-Dihydro-7,8-dihydroxybenzo(a)pyrene 9,10-oxide results in increased secretion of MMP9 protein] (PMID 37579952)
- MYC protein inhibits the reaction [7,8-Dihydro-7,8-dihydroxybenzo(a)pyrene 9,10-oxide results in decreased expression of TERT mRNA] (PMID 37579952)
- MYC protein inhibits the reaction [7,8-Dihydro-7,8-dihydroxybenzo(a)pyrene 9,10-oxide results in decreased expression of TERT protein] (PMID 37579952)
- POLH protein affects the susceptibility to 7,8-Dihydro-7,8-dihydroxybenzo(a)pyrene 9,10-oxide (PMID 22331492)
- POLH results in increased susceptibility to 7,8-Dihydro-7,8-dihydroxybenzo(a)pyrene 9,10-oxide (PMID 22745795)
- POLK protein affects the susceptibility to 7,8-Dihydro-7,8-dihydroxybenzo(a)pyrene 9,10-oxide (PMID 22331492)
- POLL protein affects the susceptibility to 7,8-Dihydro-7,8-dihydroxybenzo(a)pyrene 9,10-oxide (PMID 22331492)
- N-(2-cyclohexyloxy-4-nitrophenyl)methanesulfonamide inhibits the reaction [7,8-Dihydro-7,8-dihydroxybenzo(a)pyrene 9,10-oxide results in increased expression of PTGER2 protein] (PMID 32115946)
- N-(2-cyclohexyloxy-4-nitrophenyl)methanesulfonamide inhibits the reaction [7,8-Dihydro-7,8-dihydroxybenzo(a)pyrene 9,10-oxide results in increased expression of PTGER4 protein] (PMID 32115946)
- AG 1879 inhibits the reaction [7,8-Dihydro-7,8-dihydroxybenzo(a)pyrene 9,10-oxide results in increased expression of PTGS2 mRNA] (PMID 21501596)
- AG 1879 inhibits the reaction [7,8-Dihydro-7,8-dihydroxybenzo(a)pyrene 9,10-oxide results in increased expression of PTGS2 protein] (PMID 21501596)
- cyanidin-3-O-beta-glucopyranoside inhibits the reaction [7,8-Dihydro-7,8-dihydroxybenzo(a)pyrene 9,10-oxide results in increased expression of PTGS2 mRNA] (PMID 21501596)
- cyanidin-3-O-beta-glucopyranoside inhibits the reaction [7,8-Dihydro-7,8-dihydroxybenzo(a)pyrene 9,10-oxide results in increased expression of PTGS2 protein] (PMID 21501596)
- ferrostatin-1 inhibits the reaction [7,8-Dihydro-7,8-dihydroxybenzo(a)pyrene 9,10-oxide results in increased expression of PTGS2 mRNA] (PMID 39826883)
- N-(2-cyclohexyloxy-4-nitrophenyl)methanesulfonamide inhibits the reaction [7,8-Dihydro-7,8-dihydroxybenzo(a)pyrene 9,10-oxide results in increased expression of PTGS2 protein] (PMID 32115946)
- REV1 protein affects the susceptibility to 7,8-Dihydro-7,8-dihydroxybenzo(a)pyrene 9,10-oxide (PMID 22331492)
- REV3L protein affects the susceptibility to 7,8-Dihydro-7,8-dihydroxybenzo(a)pyrene 9,10-oxide (PMID 22331492)
- SIRT1 protein inhibits the reaction [7,8-Dihydro-7,8-dihydroxybenzo(a)pyrene 9,10-oxide results in decreased expression of TERT protein] (PMID 37579952)
- ferrostatin-1 inhibits the reaction [7,8-Dihydro-7,8-dihydroxybenzo(a)pyrene 9,10-oxide results in decreased expression of SLC7A11 mRNA] (PMID 39826883)
- ferrostatin-1 inhibits the reaction [7,8-Dihydro-7,8-dihydroxybenzo(a)pyrene 9,10-oxide results in decreased expression of SLC7A11 protein] (PMID 39826883)
- 7,8-Dihydro-7,8-dihydroxybenzo(a)pyrene 9,10-oxide results in decreased expression of and results in decreased localization of TERT protein (PMID 37579952)
- cycloastragenol inhibits the reaction [7,8-Dihydro-7,8-dihydroxybenzo(a)pyrene 9,10-oxide results in decreased expression of TERT protein] (PMID 37579952)

Effects on cell and tissue processes:
- 7,8-Dihydro-7,8-dihydroxybenzo(a)pyrene 9,10-oxide affects cAMP biosynthetic process, in Cerebral Cortex, Neurons, Cells, Cultured (PMID 32115946)
- [7,8-Dihydro-7,8-dihydroxybenzo(a)pyrene 9,10-oxide affects cAMP biosynthetic process] which results in increased abundance of Cyclic AMP, in Cerebral Cortex, Neurons, Cells, Cultured (PMID 32115946)
- N-(2-cyclohexyloxy-4-nitrophenyl)methanesulfonamide inhibits the reaction [[7,8-Dihydro-7,8-dihydroxybenzo(a)pyrene 9,10-oxide affects cAMP biosynthetic process] which results in increased abundance of Cyclic AMP], in Cerebral Cortex, Neurons, Cells, Cultured (PMID 32115946)
- 7,8-Dihydro-7,8-dihydroxybenzo(a)pyrene 9,10-oxide affects cellular iron ion homeostasis, in Neurons, Cell Line, Transformed (PMID 39826883)
- [7,8-Dihydro-7,8-dihydroxybenzo(a)pyrene 9,10-oxide affects cellular iron ion homeostasis] which results in increased abundance of Iron, in Neurons, Cell Line, Transformed (PMID 39826883)
- ACSL3 protein inhibits the reaction [[7,8-Dihydro-7,8-dihydroxybenzo(a)pyrene 9,10-oxide affects cellular iron ion homeostasis] which results in increased abundance of Iron], in Neurons, Cell Line, Transformed (PMID 39826883)
- ferrostatin-1 inhibits the reaction [[7,8-Dihydro-7,8-dihydroxybenzo(a)pyrene 9,10-oxide affects cellular iron ion homeostasis] which results in increased abundance of Iron], in Neurons, Cell Line, Transformed (PMID 39826883)
- 7,8-Dihydro-7,8-dihydroxybenzo(a)pyrene 9,10-oxide results in decreased cellular metabolic process, in Fetus, Hepatocytes, Cell Line (PMID 24837741)
- 7,8-Dihydro-7,8-dihydroxybenzo(a)pyrene 9,10-oxide results in decreased cellular metabolic process, in Kidney, Cell Line (PMID 24837741)
- 7,8-Dihydro-7,8-dihydroxybenzo(a)pyrene 9,10-oxide results in decreased cellular metabolic process, in Neurons, Cell Line, Transformed (PMID 39826883)
- ACSL3 protein inhibits the reaction [7,8-Dihydro-7,8-dihydroxybenzo(a)pyrene 9,10-oxide results in decreased cellular metabolic process], in Neurons, Cell Line, Transformed (PMID 39826883)
- BCL2 protein inhibits the reaction [7,8-Dihydro-7,8-dihydroxybenzo(a)pyrene 9,10-oxide results in decreased cellular metabolic process], in Kidney, Cell Line (PMID 24837741)
- ferrostatin-1 inhibits the reaction [7,8-Dihydro-7,8-dihydroxybenzo(a)pyrene 9,10-oxide results in decreased cellular metabolic process], in Neurons, Cell Line, Transformed (PMID 39826883)
- 7,8-Dihydro-7,8-dihydroxybenzo(a)pyrene 9,10-oxide affects glutathione metabolic process, in Neurons, Cell Line, Transformed (PMID 39826883)
- [7,8-Dihydro-7,8-dihydroxybenzo(a)pyrene 9,10-oxide affects glutathione metabolic process] which results in decreased abundance of Glutathione, in Neurons, Cell Line, Transformed (PMID 39826883)
- ACSL3 protein inhibits the reaction [[7,8-Dihydro-7,8-dihydroxybenzo(a)pyrene 9,10-oxide affects glutathione metabolic process] which results in decreased abundance of Glutathione], in Neurons, Cell Line, Transformed (PMID 39826883)
- ferrostatin-1 inhibits the reaction [[7,8-Dihydro-7,8-dihydroxybenzo(a)pyrene 9,10-oxide affects glutathione metabolic process] which results in decreased abundance of Glutathione], in Neurons, Cell Line, Transformed (PMID 39826883)
- 7,8-Dihydro-7,8-dihydroxybenzo(a)pyrene 9,10-oxide results in decreased glutathione peroxidase activity, in Neurons, Cell Line, Transformed (PMID 39826883)
- ACSL3 protein inhibits the reaction [7,8-Dihydro-7,8-dihydroxybenzo(a)pyrene 9,10-oxide results in decreased glutathione peroxidase activity], in Neurons, Cell Line, Transformed (PMID 39826883)
- ferrostatin-1 inhibits the reaction [7,8-Dihydro-7,8-dihydroxybenzo(a)pyrene 9,10-oxide results in decreased glutathione peroxidase activity], in Neurons, Cell Line, Transformed (PMID 39826883)
- 7,8-Dihydro-7,8-dihydroxybenzo(a)pyrene 9,10-oxide results in increased lipid oxidation, in Neurons, Cell Line, Transformed (PMID 39826883)
- [7,8-Dihydro-7,8-dihydroxybenzo(a)pyrene 9,10-oxide results in increased lipid oxidation] which results in increased abundance of Malondialdehyde, in Neurons, Cell Line, Transformed (PMID 39826883)
- ACSL3 protein inhibits the reaction [[7,8-Dihydro-7,8-dihydroxybenzo(a)pyrene 9,10-oxide results in increased lipid oxidation] which results in increased abundance of Malondialdehyde], in Neurons, Cell Line, Transformed (PMID 39826883)
- ferrostatin-1 inhibits the reaction [[7,8-Dihydro-7,8-dihydroxybenzo(a)pyrene 9,10-oxide results in increased lipid oxidation] which results in increased abundance of Malondialdehyde], in Neurons, Cell Line, Transformed (PMID 39826883)
- 7,8-Dihydro-7,8-dihydroxybenzo(a)pyrene 9,10-oxide results in decreased mitochondrial respiratory chain complex I assembly, in Testis, Spermatocytes (PMID 37579952)
- 7,8-Dihydro-7,8-dihydroxybenzo(a)pyrene 9,10-oxide results in decreased mitochondrion organization, in Neurons, Cell Line, Transformed, Mitochondria (PMID 39826883)
- ACSL3 protein inhibits the reaction [7,8-Dihydro-7,8-dihydroxybenzo(a)pyrene 9,10-oxide results in decreased mitochondrion organization], in Neurons, Cell Line, Transformed, Mitochondria (PMID 39826883)
- ferrostatin-1 inhibits the reaction [7,8-Dihydro-7,8-dihydroxybenzo(a)pyrene 9,10-oxide results in decreased mitochondrion organization], in Neurons, Cell Line, Transformed, Mitochondria (PMID 39826883)
- 7,8-Dihydro-7,8-dihydroxybenzo(a)pyrene 9,10-oxide results in increased necrotic cell death, in Kidney, Cell Line (PMID 24837741)
- BAK1 protein affects the reaction [7,8-Dihydro-7,8-dihydroxybenzo(a)pyrene 9,10-oxide results in increased necrotic cell death], in Kidney, Cell Line (PMID 24837741)
- BAK1 protein affects the reaction [BAX protein affects the reaction [7,8-Dihydro-7,8-dihydroxybenzo(a)pyrene 9,10-oxide results in increased necrotic cell death]], in Kidney, Cell Line (PMID 24837741)
- BAX protein affects the reaction [7,8-Dihydro-7,8-dihydroxybenzo(a)pyrene 9,10-oxide results in increased necrotic cell death], in Kidney, Cell Line (PMID 24837741)
- BAX protein affects the reaction [BAK1 protein affects the reaction [7,8-Dihydro-7,8-dihydroxybenzo(a)pyrene 9,10-oxide results in increased necrotic cell death]], in Kidney, Cell Line (PMID 24837741)
- BCL2 protein inhibits the reaction [7,8-Dihydro-7,8-dihydroxybenzo(a)pyrene 9,10-oxide results in decreased necrotic cell death], in Kidney, Cell Line (PMID 24837741)
- benzyloxycarbonylvalyl-alanyl-aspartyl fluoromethyl ketone inhibits the reaction [7,8-Dihydro-7,8-dihydroxybenzo(a)pyrene 9,10-oxide results in increased necrotic cell death], in Kidney, Cell Line (PMID 24837741)
- 7,8-Dihydro-7,8-dihydroxybenzo(a)pyrene 9,10-oxide results in increased negative regulation of mitochondrial DNA replication, in Testis, Spermatocytes (PMID 37579952)
- TERT protein inhibits the reaction [7,8-Dihydro-7,8-dihydroxybenzo(a)pyrene 9,10-oxide results in increased negative regulation of mitochondrial DNA replication], in Testis, Spermatocytes (PMID 37579952)
- 7,8-Dihydro-7,8-dihydroxybenzo(a)pyrene 9,10-oxide results in increased negative regulation of mitochondrial membrane potential, in Testis, Spermatocytes (PMID 37579952)
- TERT protein inhibits the reaction [7,8-Dihydro-7,8-dihydroxybenzo(a)pyrene 9,10-oxide results in increased negative regulation of mitochondrial membrane potential], in Testis, Spermatocytes (PMID 37579952)
- 7,8-Dihydro-7,8-dihydroxybenzo(a)pyrene 9,10-oxide results in increased negative regulation of telomere maintenance, in Testis, Spermatocytes (PMID 37579952)
- [7,8-Dihydro-7,8-dihydroxybenzo(a)pyrene 9,10-oxide results in increased negative regulation of telomere maintenance] which results in increased positive regulation of cellular senescence, in Testis, Spermatocytes (PMID 37579952)
- MYC protein inhibits the reaction [7,8-Dihydro-7,8-dihydroxybenzo(a)pyrene 9,10-oxide results in increased negative regulation of telomere maintenance], in Testis, Spermatocytes (PMID 37579952)
- SIRT1 protein inhibits the reaction [7,8-Dihydro-7,8-dihydroxybenzo(a)pyrene 9,10-oxide results in increased negative regulation of telomere maintenance], in Testis, Spermatocytes (PMID 37579952)
- TERT protein inhibits the reaction [7,8-Dihydro-7,8-dihydroxybenzo(a)pyrene 9,10-oxide results in increased negative regulation of telomere maintenance], in Testis, Spermatocytes (PMID 37579952)
- 6-isopropoxy-9-oxoxanthene-2-carboxylic acid inhibits the reaction [7,8-Dihydro-7,8-dihydroxybenzo(a)pyrene 9,10-oxide results in increased neuron apoptotic process], in Cerebral Cortex, Neurons, Cells, Cultured (PMID 32115946)
- 7,8-Dihydro-7,8-dihydroxybenzo(a)pyrene 9,10-oxide results in increased neuron apoptotic process, in Cerebral Cortex, Neurons, Cells, Cultured (PMID 32115946)
- AH 23848 inhibits the reaction [7,8-Dihydro-7,8-dihydroxybenzo(a)pyrene 9,10-oxide results in increased neuron apoptotic process], in Cerebral Cortex, Neurons, Cells, Cultured (PMID 32115946)
- N-(2-(4-bromocinnamylamino)ethyl)-5-isoquinolinesulfonamide inhibits the reaction [7,8-Dihydro-7,8-dihydroxybenzo(a)pyrene 9,10-oxide results in increased neuron apoptotic process], in Cerebral Cortex, Neurons, Cells, Cultured (PMID 32115946)
- N-(2-cyclohexyloxy-4-nitrophenyl)methanesulfonamide inhibits the reaction [7,8-Dihydro-7,8-dihydroxybenzo(a)pyrene 9,10-oxide results in increased neuron apoptotic process], in Cerebral Cortex, Neurons, Cells, Cultured (PMID 32115946)
- 7,8-Dihydro-7,8-dihydroxybenzo(a)pyrene 9,10-oxide results in increased positive regulation of apoptotic process, in Testis, Spermatocytes (PMID 37579952)
- cycloastragenol inhibits the reaction [7,8-Dihydro-7,8-dihydroxybenzo(a)pyrene 9,10-oxide results in increased positive regulation of apoptotic process], in Testis, Spermatocytes (PMID 37579952)
- SIRT1 protein inhibits the reaction [7,8-Dihydro-7,8-dihydroxybenzo(a)pyrene 9,10-oxide results in increased positive regulation of apoptotic process], in Testis, Spermatocytes (PMID 37579952)
- TERT protein inhibits the reaction [7,8-Dihydro-7,8-dihydroxybenzo(a)pyrene 9,10-oxide results in increased positive regulation of apoptotic process], in Testis, Spermatocytes (PMID 37579952)
- 7,8-Dihydro-7,8-dihydroxybenzo(a)pyrene 9,10-oxide results in increased positive regulation of cell cycle G1/S phase transition, in Testis, Spermatocytes (PMID 37579952)
- cycloastragenol inhibits the reaction [7,8-Dihydro-7,8-dihydroxybenzo(a)pyrene 9,10-oxide results in increased positive regulation of cell cycle G1/S phase transition], in Testis, Spermatocytes (PMID 37579952)
- SIRT1 protein inhibits the reaction [7,8-Dihydro-7,8-dihydroxybenzo(a)pyrene 9,10-oxide results in increased positive regulation of cell cycle G1/S phase transition], in Testis, Spermatocytes (PMID 37579952)
- [7,8-Dihydro-7,8-dihydroxybenzo(a)pyrene 9,10-oxide results in decreased expression of TERT protein] which results in increased positive regulation of cellular senescence, in Testis, Spermatocytes (PMID 37579952)
- 7,8-Dihydro-7,8-dihydroxybenzo(a)pyrene 9,10-oxide results in increased positive regulation of cellular senescence, in Testis, Spermatocytes (PMID 37579952)
- 7,8-Dihydro-7,8-dihydroxybenzo(a)pyrene 9,10-oxide affects prostaglandin secretion, in Cerebral Cortex, Neurons, Cells, Cultured (PMID 32115946)
- [7,8-Dihydro-7,8-dihydroxybenzo(a)pyrene 9,10-oxide affects prostaglandin secretion] which results in increased secretion of Dinoprostone, in Cerebral Cortex, Neurons, Cells, Cultured (PMID 32115946)
- N-(2-cyclohexyloxy-4-nitrophenyl)methanesulfonamide inhibits the reaction [[7,8-Dihydro-7,8-dihydroxybenzo(a)pyrene 9,10-oxide affects prostaglandin secretion] which results in increased secretion of Dinoprostone], in Cerebral Cortex, Neurons, Cells, Cultured (PMID 32115946)
- 7,8-Dihydro-7,8-dihydroxybenzo(a)pyrene 9,10-oxide affects regulation of cell cycle phase transition, in Testis, Spermatocytes (PMID 37579952)
- 7,8-Dihydro-7,8-dihydroxybenzo(a)pyrene 9,10-oxide results in increased release of cytochrome c from mitochondria, in Fetus, Hepatocytes, Cells, Cultured (PMID 24837741)
- 7,8-Dihydro-7,8-dihydroxybenzo(a)pyrene 9,10-oxide results in increased release of cytochrome c from mitochondria, in Kidney, Cell Line (PMID 24837741)
- BAK1 protein affects the reaction [7,8-Dihydro-7,8-dihydroxybenzo(a)pyrene 9,10-oxide results in increased release of cytochrome c from mitochondria], in Kidney, Cell Line (PMID 24837741)
- BAK1 protein affects the reaction [BAX protein affects the reaction [7,8-Dihydro-7,8-dihydroxybenzo(a)pyrene 9,10-oxide results in increased release of cytochrome c from mitochondria]], in Kidney, Cell Line (PMID 24837741)
- BAX protein affects the reaction [7,8-Dihydro-7,8-dihydroxybenzo(a)pyrene 9,10-oxide results in increased release of cytochrome c from mitochondria], in Kidney, Cell Line (PMID 24837741)
- BAX protein affects the reaction [BAK1 protein affects the reaction [7,8-Dihydro-7,8-dihydroxybenzo(a)pyrene 9,10-oxide results in increased release of cytochrome c from mitochondria]], in Kidney, Cell Line (PMID 24837741)
